# MON2
Organism: Homo sapiens
Identifier: Q7Z3U7
Protein name: Protein MON2 homolog

Regulation collected from pathway and interaction resources:
- Binding partners, no direction known: GGA1 [DOMINO, SPIKE; PMID 18418388]

Intercellular roles and location: intracellular